triacylglycerol biosynthesis

Organism: Homo sapiens
Source: HumanCyc (Pathway Commons 12) TRIGLSYN-PWY

Steps in order:

(1) a long-chain acyl-CoA + sn-glycerol-3-phosphate → a 1-acyl-sn-glycerol-3-phosphate + coenzyme A
Reaction: sn-glycerol-3-phosphate + a long-chain acyl-CoA -> coenzyme A + a 1-acyl-sn-glycerol-3-phosphate
Takes place in: cytosol
Catalyst: GPAT3 | mitochondrial glycerol 3-phosphate acyltransferase (GPAM) | GPAT4 | GPAT-2 (GPAT2) | GPAT (HS15014-MONOMER) | GPAT (HS14692-MONOMER) | GPAT (GPAM) [mitochondrion] (EC 2.3.1.15)
Where:
  a long-chain acyl-CoA = long-chain fatty acyl-CoA
  a 1-acyl-sn-glycerol-3-phosphate = 1-acyl-sn-glycerol 3-phosphate
Next: step 2

(2) a 1-acyl-sn-glycerol-3-phosphate + a long-chain acyl-CoA → a 1,2-diacyl-sn-glycerol-3-phosphate + coenzyme A
Reaction: a long-chain acyl-CoA + a 1-acyl-sn-glycerol-3-phosphate -> a 1,2-diacyl-sn-glycerol-3-phosphate + coenzyme A
Takes place in: cytosol
Catalyst: LPAAT (MBOAT2) | 1-acyl-sn-glycerol-3-phosphate acyltransferase beta (AGPAT2) [membrane] | 1-acyl-sn-glycerol-3-phosphate acyltransferase epsilon (AGPAT5) [membrane] | Lysocardiolipin acyltransferase 1 (LCLAT1) | 1-acyl-sn-glycerol-3-phosphate acyltransferase alpha (AGPAT1) [endoplasmic reticulum membrane] | 1-acyl-sn-glycerol-3-phosphate acyltransferase gamma (AGPAT3) | LPSAT (MBOAT1) | LPCAT (LPCAT3) | LPIAT (MBOAT7) | 1-acyl-sn-glycerol-3-phosphate acyltransferase delta (AGPAT4) | Lysophosphatidylcholine acyltransferase 4 (LPCAT4) | 1-acylglycerol-3-phosphate O-acyltransferase ABHD5 (EC 2.3.1.51)
Where:
  a 1,2-diacyl-sn-glycerol-3-phosphate = phosphatidic acid
Next: step 3

(3) a 1,2-diacyl-sn-glycerol-3-phosphate + H2O → a 1,2-diacylglycerol + phosphate
Reaction: a 1,2-diacyl-sn-glycerol-3-phosphate + H2O -> a 1,2-diacylglycerol + phosphate
Takes place in: cytosol
Catalyst: PAP-2a (PLPP1) [plasma membrane] | PAP-2c (PLPP2) [membrane] | PRG-2 (PLPPR3) | PAP-2b (PLPP3) [membrane] | Phosphatidate phosphatase PPAPDC1A (PLPP4) | PRG-4 (PLPPR2) | PRG-1 (PLPPR4) (EC 3.1.3.4)
Where:
  a 1,2-diacylglycerol = 1,2-diacyl-sn-glycerol
Next: step 5, step 6, step 4

(4) a 1,2-diacylglycerol + an acyl-CoA → a triacylglycerol + coenzyme A
Reaction: a 1,2-diacylglycerol + an acyl-CoA -> coenzyme A + a triacylglycerol
Takes place in: cytosol
Catalyst: Diacylglycerol O-acyltransferase 1 (DGAT1) | hDC2 (MOGAT1) | hDC7 (MOGAT3) | Diacylglycerol O-acyltransferase 2 (DGAT2) (EC 2.3.1.20)
Where:
  an acyl-CoA = acyl-CoA
  a triacylglycerol = triglyceride

(5) a phosphatidylcholine[out] + a 1,2-diacylglycerol[out] → a triacylglycerol + a 2-lysophosphatidylcholine
Reaction: a 1,2-diacylglycerol [extracellular region] + a phosphatidylcholine [extracellular region] -> a triacylglycerol [cytosol] + a 2-lysophosphatidylcholine [cytosol]
EC 2.3.1.158
Where:
  a 2-lysophosphatidylcholine = 1-O-acyl-sn-glycero-3-phosphocholine(1+)

(6) 2 a 1,2-diacylglycerol ↔ a triacylglycerol + a 2-monoacylglycerol
Reaction: 2 a 1,2-diacylglycerol -> a triacylglycerol + a 2-monoacylglycerol
Takes place in: cytosol
EC 2.3.1.-
Where:
  a 2-monoacylglycerol = 2-monoglyceride

Genes (29): ABHD5, AGPAT1, AGPAT2, AGPAT3, AGPAT4, AGPAT5, DGAT1, DGAT2, GPAM, GPAT2, GPAT3, GPAT4, HS14692-MONOMER, HS15014-MONOMER, LCLAT1, LPCAT3, LPCAT4, MBOAT1, MBOAT2, MBOAT7, MOGAT1, MOGAT3, PLPP1, PLPP2, PLPP3, PLPP4, PLPPR2, PLPPR3, PLPPR4